Organism: Homo sapiens
Source: DEPOD

Protein substrates and sites (3):
- MAPK1 (mitogen-activated protein kinase 1): Thr-183, Tyr-185 HTGFLtEYVAT, GFLTEyVATRW (in vitro and in vivo); PMID 7535768, 8626452
- MAPK3 (mitogen-activated protein kinase 3): Thr-202, Tyr-204 HTGFLtEYVAT, GFLTEyVATRW (in vitro); PMID 7535768
- MAPK9 (mitogen-activated protein kinase 9): (in vivo); PMID 8626452

Phosphatase: DUSP4 (dual specificity phosphatase 4)
